A glycan

[Properties]
  Mass: 2573.4
  Composition: (Gal)2 (GlcNAc)5 (LFuc)1 (Man)3 (Neu5Ac)2

This glycan is (Gal)2 (GlcNAc)5 (LFuc)1 (Man)3 (Neu5Ac)2.
KEGG glycan G12922

[Cross-references]
  GlyTouCan: G72758WN
  JCGGDB: JCGG-STR016139

[References]
  Tsujii-Hayashi Y et al. A potential endogenous ligand of annexin IV in the exocrine pancreas. Carbohydrate structure of GP-2, a glycosylphosphatidylinositol-anchored glycoprotein of zymogen granule membranes. J Biol Chem 277:47493-9 (2002) PMID:12324456
